Possible Homo sapiens genes, matched automatically to the figure's text: TGFB1, TP53, WNT3A, GDE1, MAPK11, WNT5A, TGFB2, WNT2, MAPK12, MAPK8, WNT3, WNT7A, MAPK9, MAPK13, MAPK1, WNT1, MAPK3, MAPK10, TGFB3, WNT6, WNT5B, WNT16, MAPK14, WNT4, WNT10B, WNT11, WNT8B, WNT10A, WNT9B, WNT8A, WNT2B, WNT7B, WNT9A

Caption: Prostate cancer miRNA targets are enriched with pathways associated with cancer. We used TargetScan for miRNA target prediction and DAVID for target pathway enrichment analysis. Links between miRNAs and pathways indicate that the Benjamini corrected enrichment p-value is less than 5 × 10−5.
Paper: Detecting microRNAs of high influence on protein functional interaction networks: a prostate cancer case study. Mohammed Alshalalfa, et al. BMC Syst Biol. 2012;6:112-112. PMC3490713, Figure 3
Pathway figure: Prostate cancer miRNA targets are enriched with pathways associated with cancer
